MNXR150314: monoterpenyl-diphosphate pyrophosphohydrolase

Reaction: diphosphate + 3 H(+) + (1R,2S,4R)-borneol = (+)-bornyl diphosphate + H2O
Mass and charge balanced.
Compounds:
- diphosphate (MNXM11; chebi:33019), HO7P2, charge -3, SMILES [H]OP(=O)([O-])OP(=O)([O-])[O-]
- H(+) (MNXM1; mnx:PROTON), H, charge 1, SMILES [H+]
- (1R,2S,4R)-borneol (MNXM733357; chebi:15393), C10H18O, charge 0, SMILES CC1(C)[C@@H]2CC[C@@]1(C)[C@@H](O)C2
- (+)-bornyl diphosphate (MNXM734449; chebi:15395), C10H20O7P2, charge 0, SMILES CC1(C)[C@@H]2CC[C@@]1(C)[C@@H](OP(=O)(O)OP(=O)(O)O)C2
- H2O (WATER; mnx:WATER), H2O, charge 0, SMILES [H]O[H]
EC numbers: 3.1.3.-; 3.1.7.3 (monoterpenyl-diphosphatase)

The same reaction in each source database:
- KEGG R08529 (monoterpenyl-diphosphate pyrophosphohydrolase): (+)-Bornyl diphosphate + H2O <=> (+)-Borneol + Diphosphate
- Rhea 81371: (2S,4R)-bornyl diphosphate + H2O = (1R,2S,4R)-borneol + diphosphate
- ModelSEED rxn12170 (Monoterpenyl-diphosphate pyrophosphohydrolase; (+)-bornyl diphosphate hydrolase; R08529): H2O + (+)-Bornyl-diphosphate = PPi + H+ + d-Borneol
